Organism: Homo sapiens
Source: CORUM
Cell line: in vitro
Purification: molecular sieving; x-ray crystallography
Reference: PMID 14749821

Subunits (1):
- TNFSF13B (TNF superfamily member 13b): Tumor necrosis factor ligand superfamily member 13B; 3 copies

Complex: TNFSF13B homooligomer
TNFSF13B (BAFF; TALL1) is produced as a membrane-bound protein containing a TNF homologous extracellular domain which is responsible for trimer formation. Upon proteolytic cleavage it is released as a soluble ligand, which exists either as trimer or 60-mer that results from the ordered assembly of twenty trimers (PMID: 31380267; 33240880; 12796483). TNFSF13B (BAFF; TALL1) is active as homotrimer under normal physiological conditions. It is discussed, that the formation of higher-order oligomers is an artefact of tagging the amino terminus of the protein with a histidine tag (PMID: 14749821).
Synonyms: TALL1 homooligomer; BAFF homooligomer
Functions: activation of NF-kappaB-inducing kinase activity; regulation of B cell proliferation; tumor necrosis factor-mediated signaling pathway; regulation of B cell differentiation; receptor ligand activity; positive regulation of NF-kappaB transcription factor activity
Disease: BAFF regulates homeostasis of peripheral B cells and is elevated in the circulation of patients with autoimmune diseases such as systemic lupus erythematosus (PMID: 30524439).
Drugs: Belimumab is a recombinant, fully human IgG-l monoclonal antibody that is approved for the treatment of systemic lupus erythematosus. Belimumab binds to the soluble and membrane-bound form of BAFF in U937 cells, which subsequently inhibits BAFF's interaction with its receptors expressed on immune cells (PMID: 30524439).
